iETEC_1333: Purine and Pyrimidine Biosynthesis
Organism: Escherichia coli ETEC H10407
26 reactions and 22 genes.

1. Phosphoribosylaminoimidazole carboxylase (mutase rxn) (AIRC3), EC 5.4.99.18
   5-amino-1-(5-phospho-D-ribosyl)imidazole-4-carboxylate <-> 5-phosphoribosyl-5-carboxyaminoimidazole  (cytosol)
   Genes: ETEC_0575

2. Aspartate carbamoyltransferase (ASPCT), EC 2.1.3.2
   L-Aspartate + Carbamoyl phosphate -> N-Carbamoyl-L-aspartate + H+ + Phosphate  (cytosol)
   Genes: (ETEC_4592 and ETEC_4593) or ETEC_4593

3. Dihydroorotase (DHORTS), EC 3.5.2.3
   (S)-Dihydroorotate + H2O <-> N-Carbamoyl-L-aspartate + H+  (cytosol)
   Genes: ETEC_1127

4. CTP synthase (glutamine) (CTPS2), EC 6.3.4.2
   ATP + L-Glutamine + H2O + UTP -> ADP + CTP + L-Glutamate + 2 H+ + Phosphate  (cytosol)
   Genes: ETEC_2972

5. Dihydoorotic acid dehydrogenase (quinone8) (DHORD2)
   (S)-Dihydroorotate + Ubiquinone-8 -> Orotate + Ubiquinol-8  (cytosol)
   Genes: ETEC_1015

6. Orotate phosphoribosyltransferase (ORPT), EC 2.4.2.10
   Orotidine 5'-phosphate + Diphosphate <-> Orotate + 5-Phospho-alpha-D-ribose 1-diphosphate  (cytosol)
   Genes: ETEC_3883

7. Glutamine phosphoribosyldiphosphate amidotransferase (GLUPRT), EC 2.4.2.14
   L-Glutamine + H2O + 5-Phospho-alpha-D-ribose 1-diphosphate -> L-Glutamate + Diphosphate + 5-Phospho-beta-D-ribosylamine  (cytosol)
   Genes: ETEC_2448

8. Phosphoribosylglycinamide synthase (PRAGSr), EC 6.3.4.13
   ATP + Glycine + 5-Phospho-beta-D-ribosylamine <-> ADP + N1-(5-Phospho-D-ribosyl)glycinamide + H+ + Phosphate  (cytosol)
   Genes: ETEC_4264

9. Phosphoribosylglycinamide formyltransferase (GARFT), EC 2.1.2.2
   10-Formyltetrahydrofolate + N1-(5-Phospho-D-ribosyl)glycinamide <-> N2-Formyl-N1-(5-phospho-D-ribosyl)glycinamide + H+ + 5,6,7,8-Tetrahydrofolate  (cytosol)
   Genes: ETEC_2605

10. Phosphoribosylformylglycinamidine synthase (PRFGS), EC 6.3.5.3
   ATP + N2-Formyl-N1-(5-phospho-D-ribosyl)glycinamide + L-Glutamine + H2O -> ADP + 2-(Formamido)-N1-(5-phospho-D-ribosyl)acetamidine + L-Glutamate + H+ + Phosphate  (cytosol)
   Genes: ETEC_2714

11. Phosphoribosylaminoimidazole synthase (PRAIS), EC 6.3.3.1
   ATP + 2-(Formamido)-N1-(5-phospho-D-ribosyl)acetamidine -> ADP + 5-amino-1-(5-phospho-D-ribosyl)imidazole + 2 H+ + Phosphate  (cytosol)
   Genes: ETEC_2604

12. Phosphoribosylaminoimidazole carboxylase (AIRC2), EC 6.3.4.18
   5-amino-1-(5-phospho-D-ribosyl)imidazole + ATP + Bicarbonate -> 5-phosphoribosyl-5-carboxyaminoimidazole + ADP + H+ + Phosphate  (cytosol)
   Genes: ETEC_0574

13. Phosphoribosylaminoimidazolecarboxamide formyltransferase (AICART), EC 2.1.2.3
   10-Formyltetrahydrofolate + 5-Amino-1-(5-Phospho-D-ribosyl)imidazole-4-carboxamide <-> 5-Formamido-1-(5-phospho-D-ribosyl)imidazole-4-carboxamide + 5,6,7,8-Tetrahydrofolate  (cytosol)
   Genes: ETEC_4265

14. IMP cyclohydrolase (IMPC), EC 2.1.2.3, 3.5.4.10
   H2O + IMP <-> 5-Formamido-1-(5-phospho-D-ribosyl)imidazole-4-carboxamide  (cytosol)
   Genes: ETEC_4265

15. GAR transformylase-T (GART), EC 2.1.2.-
   ATP + Formate + N1-(5-Phospho-D-ribosyl)glycinamide -> ADP + N2-Formyl-N1-(5-phospho-D-ribosyl)glycinamide + H+ + Phosphate  (cytosol)
   Genes: ETEC_1882

16. Dihydroorotic acid (menaquinone-8) (DHORD5)
   (S)-Dihydroorotate + Menaquinone 8 -> Menaquinol 8 + Orotate  (cytosol)
   Genes: ETEC_1015

17. Orotidine-5'-phosphate decarboxylase (OMPDC), EC 4.1.1.23
   H+ + Orotidine 5'-phosphate -> CO2 + UMP  (cytosol)
   Genes: ETEC_1385

18. Phosphoribosylaminoimidazolesuccinocarboxamide synthase (PRASCSi_copy1), EC 6.3.2.6
   5-amino-1-(5-phospho-D-ribosyl)imidazole-4-carboxylate + L-Aspartate + ATP -> (S)-2-[5-Amino-1-(5-phospho-D-ribosyl)imidazole-4-carboxamido]succinate + ADP + H+ + Phosphate  (cytosol)
   Genes: ETEC_2581

19. Adenylosuccinate lyase (ADSL2r), EC 4.3.2.2
   (S)-2-[5-Amino-1-(5-phospho-D-ribosyl)imidazole-4-carboxamido]succinate <-> 5-Amino-1-(5-Phospho-D-ribosyl)imidazole-4-carboxamide + Fumarate  (cytosol)
   Genes: ETEC_1255

20. Adenylsuccinate lyase (ADSL1r), EC 4.3.2.2
   N6-(1,2-Dicarboxyethyl)-AMP <-> AMP + Fumarate  (cytosol)
   Genes: ETEC_1255

21. Fumarate dependent DHORD (DHORDfum), EC 1.3.98.1
   (S)-Dihydroorotate + Fumarate -> Orotate + Succinate  (cytosol)

22. Phosphoribosylaminoimidazolesuccinocarboxamide synthase (PRASCSi_copy2), EC 6.3.2.6
   5-amino-1-(5-phospho-D-ribosyl)imidazole-4-carboxylate + L-Aspartate + ATP <-> (S)-2-[5-Amino-1-(5-phospho-D-ribosyl)imidazole-4-carboxamido]succinate + ADP + H+ + Phosphate  (cytosol)
   Genes: ETEC_2581

23. Adenylosuccinate synthase (ADSS), EC 6.3.4.4
   L-Aspartate + GTP + IMP -> N6-(1,2-Dicarboxyethyl)-AMP + GDP + 2 H+ + Phosphate  (cytosol)
   Genes: ETEC_4523

24. GMP reductase (GMPR), EC 1.7.1.7
   GMP + 2 H+ + NADPH -> IMP + NADP+ + Ammonium  (cytosol)
   Genes: ETEC_0101

25. IMP dehydrogenase (IMPD), EC 1.1.1.205
   H2O + IMP + NAD+ -> H+ + NADH + Xanthosine 5'-phosphate  (cytosol)
   Genes: ETEC_2665

26. GMP synthase (GMPS2), EC 6.3.5.2
   ATP + L-Glutamine + H2O + Xanthosine 5'-phosphate -> AMP + L-Glutamate + GMP + 2 H+ + Diphosphate  (cytosol)
   Genes: ETEC_2664